Reaction catalysed:
- a 1-O-alkyl-2-acetyl-sn-glycero-3-phosphocholine + H2O = a 1-O-alkyl-sn-glycero-3-phosphocholine + acetate + H(+)
Rhea reactions: a 1-O-alkyl-2-acetyl-sn-glycero-3-phosphocholine + H2O = a 1-O-alkyl-sn-glycero-3-phosphocholine + acetate + H(+) (RHEA:17777)

Swiss-Prot proteins (32 in 13 organisms):
- Bos taurus (Bovine): PAFAH1B2P68402 (P68401), PAFAH1B3 (Q29460), PAFAH2 (P79106), PLA2G7 (Q28017)
- Caenorhabditis elegans: paf-2 (Q22943)
- Canis lupus familiaris (Dog) (Canis familiaris): PLA2G7 (Q28262)
- Cavia porcellus (Guinea pig): PLA2G7 (P70683)
- Gallus gallus (Chicken): PAFAH1B2 (Q5ZMS2), PLA2G7 (Q90678)
- Homo sapiens (Human): LCAT (P04180), ASPG (Q86U10), PAFAH1B2 (P68402), PAFAH1B3 (Q15102), PAFAH2 (Q99487), PLA2G7 (Q13093)
- Mus musculus (Mouse): Lcat (P16301), Aspg (A0JNU3), Pafah1b2 (Q61206), Pafah1b3 (Q61205), Pafah2 (Q8VDG7), Pla2g7 (Q60963)
- Oryctolagus cuniculus (Rabbit): LCAT (P53761)
- Pongo abelii (Sumatran orangutan) (Pongo pygmaeus abelii): PAFAH1B2 (Q5R4G2), PAFAH1B3 (Q5R6X1)
- Rattus norvegicus (Rat): Lcat (P18424), Aspg (O88202), Pafah1b2 (O35264), Pafah1b3 (O35263), Pafah2 (P83006)
- Schizosaccharomyces pombe (strain 972 / ATCC 24843) (Fission yeast): plg7 (Q9URV1)
- Sus scrofa (Pig): LCAT (P30930)
- Trichophyton mentagrophytes (strain ATCC MYA-4681 / CBS 112371) (Arthroderma benhamiae): ARB_01751 (D4AZY1)

This is EC 3.1.1.47, 1-alkyl-2-acetylglycerophosphocholine esterase.
Other names: 2-acetyl-1-alkylglycerophosphocholine esterase; LDL-associated phospholipase A2; LDL-PLA2; PAF 2-acylhydrolase; PAF acetylhydrolase; platelet-activating factor acetylhydrolase
Class: Hydrolases (EC 3.-.-.-) > Acting on ester bonds (EC 3.1.-.-) > Carboxylic ester hydrolases (EC 3.1.1.-)
